A human gene variant entry

Variations
- mutations; OmimVar: 601023

Networks
- Amyotrophic lateral sclerosis (nt06464)
- Pathways of neurodegeneration (nt06466)
- DNA replication (nt06509)
- Mitophagy (nt06536)

Diseases
- Amyotrophic lateral sclerosis (ALS) (H00058)
- Charcot-Marie-Tooth disease (H00264)
- Inclusion body myopathy with Paget disease of bone and frontotemporal dementia (H02031)
- Frontotemporal dementia and amyotrophic lateral sclerosis (H02342)

The variant described above: VCP mutation
KEGG variant 7415v1, Homo sapiens
Type: Loss of function
Gene: VCP  transitional endoplasmic reticulum ATPase isoform 1

References
- Nguyen HP et al. ALS Genes in the Genomic Era and their Implications for FTD. Trends Genet 34:404-423 (2018) doi:10.1016/j.tig.2018.03.001
- Khalil B and Lievens JC. Mitochondrial quality control in amyotrophic lateral sclerosis: towards a common pathway? Neural Regen Res 12:1052-1061 (2017) doi:10.4103/1673-5374.211179
